Target: TACC1
Organism: Homo sapiens
Identifier: O75410
Protein name: Transforming acidic coiled-coil-containing protein 1

Regulation collected from pathway and interaction resources:
1. AURKA (Aurora kinase A) activates TACC1 [BioGRID, HINT, HPRD, Lit-BM-17, PhosphoPoint, SPIKE; PMID 15064709, 14602875, 14603251, 15630414, 17145710]
2. AURKB (Aurora kinase B) acts on TACC1 [HPRD, PhosphoPoint, SPIKE; PMID 15064709, 17145710]
3. ATM (Serine-protein kinase ATM) acts on TACC1 [SPIKE; PMID 17525332]
4. ATR (Serine/threonine-protein kinase ATR) acts on TACC1 [SPIKE; PMID 18077418]
5. AURKC (Aurora kinase C) activates TACC1 [PhosphoSite, RLIMS-P, SIGNOR, dbPTM, iPTMnet; PMID 21531210]
6. Signalling regulators without a cited paper, each activates TACC1: EPO [Wang]
7. AR (Androgen receptor) regulates transcription of TACC1 [HTRIdb, JASPAR, ReMap, DoRothEA confidence C; PMID 20610535]
8. FOXP3 (Forkhead box protein P3) regulates transcription of TACC1 [HTRIdb; PMID 20554955]
9. Phosphorylation at Ser228 by AURKC [PhosphoSite, RLIMS-P, SIGNOR, dbPTM; PMID 21531210]
10. Binding partners, no direction known: BTRC [HINT, HuRI, IntAct; PMID 26871637, 33961781, 25416956, 31515488, 32296183]; CKAP5 [HINT, IntAct, Lit-BM-17, SPIKE; PMID 11903063, 14603251, 26496610, 33961781, 17145710]; LSM7 [HINT, HPRD, IntAct, Lit-BM-17, SPIKE; PMID 12165861, 14603251, 17145710]; MEMO1 [HuRI, IntAct; PMID 21516116, 25416956]; SH2D4A [HuRI, IntAct; PMID 25416956, 31515488]; SNRPG [HINT, HPRD, IntAct, Lit-BM-17, SPIKE; PMID 12165861, 14603251, 17145710]; TDRD7 [HPRD, Lit-BM-17, SPIKE; PMID 14603251, 17145710]; YEATS4 [HPRD, Lit-BM-17, SPIKE; PMID 11903063, 17145710]

Intercellular roles and location: intracellular